Organism: Pseudomonas fluorescens Pf-5
Source: RegPrecise 3
Regulator type: Transcription factor
Regulation mode: repressor
Size: 6 genes in 2 operons
Method: comparative genomics reconstruction; positions are relative to the first gene's start codon

Regulated operons:
- COG1040. Site: CTGTCAACC-(15)-GGTTTACAT at 5 (score 8.8). Genes: COG1040 (PFL_5694): Competence protein F homolog, phosphoribosyltransferase domain; protein YhgH required for utilization of DNA as sole source of carbon and energy.
- bioB-bioF-bioH-bioC-bioD. Site: ATGTAAACC-(15)-GGTTGACAG at -128 (score 8.8). Genes: bioB (PFL_5693): Biotin synthase (EC 2.8.1.6); bioF (PFL_5692): 8-amino-7-oxononanoate synthase (EC 2.3.1.47); bioH (PFL_5691): hypothetical protein; bioC (PFL_5690): Biotin synthesis protein bioC; bioD (PFL_5689): Dethiobiotin synthetase (EC 6.3.3.3).

Regulon: BirA regulon
Biological process: Biotin biosynthesis
Effector: Biotin
Regulator family: BirA
Regulator locus tag: PFL_5601
Regulog: BirA - Pseudomonadaceae
